coenzyme A biosynthesis

Organism: Mycoplasma genitalium G37
Source: MgenCyc 16.0

Identifier: COA_PWY
Pathway class: Pathway
